Mulibrey nanism
KEGG disease H01289
Category: Congenital malformation

Mulibrey nanism is an autosomal recessive growth disorder characterized by prenatal-onset growth failure and heart disease involving constrictive pericarditis and restrictive cardiomyopathy. Mutations in the TRIM37 gene have been reported in Mulibrey nanism patients.

Genes
TRIM37 (tripartite motif containing 37)

Pathways
Ubiquitin mediated proteolysis (hsa04120)

Classification
Human diseases in ICD-11 classification > 20 Developmental anomalies > Multiple developmental anomalies or syndromes > LD2F  Syndromes with multiple structural anomalies, without predominant body system involvement

Cross-references
ICD-11: LD2F.1Y
MeSH: D050336
OMIM: 253250

References
Hamalainen RH et al. Novel mutations in the TRIM37 gene in Mulibrey Nanism. Hum Mutat 23:522 (2004) doi:10.1002/humu.9233
